Curated chemical-gene interactions, Comparative Toxicogenomics Database
Organism: Oryzias latipes

Effects on cell and tissue processes:
- [the compound affects embryo development] which affects bone development, in Embryo, Nonmammalian, Spine (PMID 39779229)
- the compound affects embryo development, in Embryo, Nonmammalian (PMID 39779229)
- [the compound affects embryo development] which affects eye development, in Embryo, Nonmammalian, Eye (PMID 39779229)

Compound: cupric chloride (MeSH C029892)
